Glyoxylate cycle in Mycolicibacterium paratuberculosis (strain ATCC BAA-968 / K-10) (Mycobacterium paratuberculosis)

Class: Carbohydrate metabolism

Sub-pathway: (S)-malate from isocitrate
Step 2 of 2: Malate synthase G, gene glcB (MAP_1549c), UniProt Q73ZQ2, EC 2.3.3.9
  glyoxylate + acetyl-CoA + H2O = (S)-malate + CoA + H(+) [RHEA:18181]
  Cofactors: Mg(2+)
  Location: Cytoplasm
  Function: Involved in the glycolate utilization. Catalyzes the condensation and subsequent hydrolysis of acetyl-coenzyme A (acetyl-CoA) and glyoxylate to form malate and CoA.
  Evidence for the pathway: by sequence model
